Chenodeoxyglycocholate (cpd03243) in ModelSEED biochemistry

formula C26H42NO5, charge -1, mass 448.0; SMILES C[C@H](CCC(=O)NCC(=O)[O-])[C@H]1CC[C@H]2[C@@H]3[C@H](O)C[C@@H]4C[C@H](O)CC[C@]4(C)[C@H]3CC[C@]12C; InChIKey GHCZAUBVMUEKKP-GYPHWSFCSA-M

Synonyms: Glycochenodeoxycholate; Glycochenodeoxycholic acid; N-(3alpha,7alpha-dihydroxy-5beta-cholan-24-oyl)glycinate; glycochenodeoxycholate; glycochenodeoxycholic acid

KEGG C05466; MetaCyc GLYCOCHENODEOXYCHOLIC_ACID; ChEBI 36252; BiGG dgchol, gdchola

Formed in:
- Glycine + Chenodeoxyglycocholoyl-CoA <=> CoA + 2 H+ + Chenodeoxyglycocholate (rxn03298, EC 2.3.1.65)
- Glycine + Chenodeoxycholoyl-CoA <=> CoA + H+ + Chenodeoxyglycocholate (rxn25891, EC 2.3.1.65)
- Adenosine 3-5-bisphosphate + H+ + Glycochenodeoxycholate 7-sulfate => 3-phosphoadenylylsulfate + Chenodeoxyglycocholate (rxn39804, EC 2.8.2.34)
- H2O [inside] + ATP [inside] + Chenodeoxyglycocholate [inside] => ADP [inside] + Phosphate [inside] + H+ [inside] + Chenodeoxyglycocholate [outside] (rxn52878)
- H2O [inside] + ATP [inside] + GSH [inside] + Chenodeoxyglycocholate [inside] <=> ADP [inside] + Phosphate [inside] + GSH [outside] + H+ [inside] + Chenodeoxyglycocholate [outside] (rxn56084)
Consumed in:
- H2O + Chenodeoxyglycocholate <=> Glycine + Chenodiol (rxn39439, EC 3.5.1.24)
- NAD + Chenodeoxyglycocholate <=> NADH + H+ + 7-oxoglycolithocholate (rxn53581)
- NADP + Chenodeoxyglycocholate <=> NADPH + H+ + 7-oxoglycolithocholate (rxn55778)